Key Genes and Biochemical Networks in Various Brain Regions Affected in Alzheimer’s Disease
Key Genes and Biochemical Networks in Various Brain Regions Affected in Alzheimer’s Disease. Morteza Abyadeh, et al. Cells. 2022 Mar;11(6):987. PMC8946735, F3

Functional interaction networks analyzed by the String Cytoscape plug-in. (A) PPI network of genes related to GABAergic synapse pathway (red), retrograde endocannabinoid signaling (green), morphine (blue) and nicotine (orange). (B) In addiction, PRKACB (red), PRKCB (orange) and GABRA1 (yellow) found the top hub genes based on the MCC algorithm.

Text mining of the figure suggests these Homo sapiens genes: GABRD, SLC17A6, GRIA2, GABRB3, GABRE, GNG4, GNG2, GNG3, KCNJ3, GNAS, GABBR2, SLC12A5, GLS
